# 6-sulfo-alpha-D-quinovose,FMNH2:oxygen oxidoreductase
KEGG reaction R13569

Equation
6-Sulfo-alpha-D-quinovose + Reduced FMN + Oxygen <=> 6-Dehydro-D-glucose + FMN + Sulfite + H2O

Compounds
- H2O (C00001, H2O)
- Oxygen (C00007, O2)
- FMN (C00061, C17H21N4O9P)
- Sulfite (C00094, H2SO3)
- Reduced FMN (C01847, C17H23N4O9P)
- 6-Sulfo-alpha-D-quinovose (C22077, C6H12O8S)
- 6-Dehydro-D-glucose (C22508, C6H10O6)

Enzymes
- sulfoquinovose monooxygenase (EC 1.14.14.181)

Orthologs
- sulfoquinovose monooxygenase (smoC, squD, K26058)
- sulfoquinovose monooxygenase component (smoA, K28637)

References
- Sharma M et al. Oxidative desulfurization pathway for complete catabolism of sulfoquinovose by bacteria. Proc Natl Acad Sci U S A 119:e2116022119 (2022) PMID:35074914
